MNXR123675: reaction in the MetaNetX namespace

Reaction: 4-(3-Pyridyl)-3-butenoic acid (MNXM10156) + a reduced two electron carrier (MNXM36) = 3-Pyridinebutanoic acid (MNXM10157) + Acceptor (MNXM8975)
Not balanced or not checked.
EC numbers: 1.1; 1.1.-.-

The same reaction in each source database:
- MetaCyc RXN66-144: 4-(3-pyridyl)-butanoate + an oxidized electron carrier <= 4-(3-pyridyl)-3-butenoate + a reduced two electron carrier
- ModelSEED rxn40769: 4-(3-pyridyl)-butanoate + Acceptor = 4-(3-pyridyl)-3-butenoate + Donor-H2
